Organism: Saccharomyces cerevisiae S288C
EC: 1.1.99.40, 1.1.2.4
Location: Cytoplasm
General function: Involved in catalytic activity
Specific function: (R)-lactate + 2 ferricytochrome c = pyruvate + 2 ferrocytochrome c

Reactions:
D-Lactic acid + ferricytochrome c => Pyruvic acid + Pentane + hydron

Pathways:
Pyruvate metabolism (PW002447); Pyruvate metabolism (ec00620)

Metabolites:
Pyruvic acid; D-Lactic acid; hydron; Pentane; ferricytochrome c

Gene Ontology:
Function: catalytic activity; binding; nucleoside binding; purine nucleoside binding; adenyl nucleotide binding; FAD or FADH2 binding; oxidoreductase activity

References:
PMID 9169868, PMID 10509019, PMID 14562106, PMID 12872131, PMID 18407956

Protein: D-lactate dehydrogenase [cytochrome] 3 (DLD3, YEL071W, UniProt P39976); also called D-lactate ferricytochrome C oxidoreductase, D-LCR